mucin core 1 and core 2 O-glycosylation

Organisms with evidence: Homo sapiens
Source: MetaCyc
The source copy stores no step order; order and directions below are inferred from shared metabolites.

Identifier: PWY-7433
Pathway class: Protein Glycosylation
Expected taxonomic range: Metazoa

Steps:
1. UDP-N-acetyl-α-D-galactosamine + a [protein] Ser/Thr => an N-acetyl-α-D-galactosalaminyl-[glycoprotein] + UDP + H+ (EC 2.4.1.41; 2.4.1.41-RXN)
   enzyme: polypeptide N-acetylgalactosaminyltransferase [Homo sapiens], encoded by GALNT1 (Q10472); located in membrane, Golgi apparatus
2. UDP-α-D-galactose + an N-acetyl-α-D-galactosalaminyl-[glycoprotein] => core 1 + UDP + H+ (EC 2.4.1.122; 2.4.1.122-RXN)
   enzyme: [glycoprotein]-N-acetylgalactosamine β-1,3-galactosyltransferase, encoded by wbiP (Q5J7C7)
   enzyme: glycoprotein-N-acetylgalactosamine 3-β-galactosyltransferase [Homo sapiens], encoded by C1GALT1 (Q9NS00); located in membrane
3. UDP-N-acetyl-α-D-glucosamine + core 1 => core 2 + H+ + UDP (EC 2.4.1.102; 2.4.1.102-RXN)
   enzyme: core 2 β-1,6-N-acetylglucosaminyltransferase [Homo sapiens], encoded by GCNT3 (O95395); located in membrane
   enzyme: β-1,3-galactosyl-O-glycosyl-glycoprotein β-1,6-N-acetylglucosaminyltransferase [Homo sapiens], encoded by GCNT1 (Q02742); located in membrane, Golgi apparatus
4. UDP-N-acetyl-α-D-glucosamine + core 2 => O-3-{N-acetyl-β-D-glucosaminyl-(1→3)-β-D-galactosyl-(1→3)-[N-acetyl-β-D-glucosaminyl-(1→6)]-N-acetyl-α-D-galactosaminyl}-L-seryl/threonyl-[protein] + H+ + UDP (EC 2.4.1.146; 2.4.1.146-RXN)
   enzyme: β-1,3-galactosyl-O-glycosyl-[glycoprotein] β-1,3-N-acetylglucosaminyltransferase [Homo sapiens], encoded by B3GNT3 (UNQ637/PRO1266); located in plasma membrane (sensu Animalia), Golgi apparatus
5. CMP-N-acetyl-β-neuraminate + core 1 => an N-acetyl-α-neuraminyl-(2→3)-β-D-galactosyl-(1→3)-N-acetyl-α-D-galactosaminyl-[glycoprotein] + CMP + H+ (EC 2.4.3.4; 2.4.99.4-RXN)
   enzyme: CMP-N-acetylneuraminate-β-galactosamide-α-2,3-sialyltransferase [Homo sapiens], encoded by ST3GAL1 (Q11201); located in membrane, Golgi apparatus
   enzyme: CMP-N-acetylneuraminate-beta-galactosamide-alpha-2,3-sialyltransferase [Homo sapiens], encoded by ST3GAL2 (Q16842); located in membrane, Golgi apparatus
   follows step 2

Genes (8): GALNT1, wbiP, C1GALT1, GCNT3, GCNT1, B3GNT3, ST3GAL1, ST3GAL2
